Uridine kinase
Organism: Homo sapiens
Source: UniProt family, family

Members (5):
1. NMRK1, NMRK2, UCK1, UCK2, UCKL1